# 2-Polyprenyl-6-methoxy-1,4-benzoquinone + S-Adenosyl-L-methionine <=> 2-Polyprenyl-3-methyl-6-methoxy-1,4-benzoquinone + S-Adenosyl-L-homocysteine
KEGG reaction R08774

[Equation]
2-Polyprenyl-6-methoxy-1,4-benzoquinone + S-Adenosyl-L-methionine <=> 2-Polyprenyl-3-methyl-6-methoxy-1,4-benzoquinone + S-Adenosyl-L-homocysteine

[Substrate-product pairs]
- S-Adenosyl-L-methionine / S-Adenosyl-L-homocysteine (RC00003)
- 2-Polyprenyl-6-methoxy-1,4-benzoquinone / 2-Polyprenyl-3-methyl-6-methoxy-1,4-benzoquinone (RC01253)

[Pathways]
- Ubiquinone and other terpenoid-quinone biosynthesis (map00130)
- Metabolic pathways (map01100)
- Biosynthesis of secondary metabolites (map01110)

[Modules]
- Ubiquinone biosynthesis, prokaryotes, chorismate => ubiquinone (M00117)
- Ubiquinone biosynthesis, eukaryotes, 4-hydroxybenzoate => ubiquinone (M00128)

[Orthologs]
- demethylmenaquinone methyltransferase / 2-methoxy-6-polyprenyl-1,4-benzoquinol methylase (ubiE, K03183): E. coli ubiE
- 2-methoxy-6-polyprenyl-1,4-benzoquinol methylase (COQ5, K06127): human COQ5; budding yeast COQ5; Arabidopsis AT5G57300

[Comment]
- general reaction (see R04983 R04990, n=5-9)
